Bbox1 (MGI:MGI:1891372)
Organism: Mus musculus
Type: Gene Ontology causal activity model

Other statements:
- Bbox1 (located in mitochondrion) [PMID 18614015]